CALB1: pathway-derived functional interactions
Reactome functional interaction network. Organism: Homo sapiens.

- CALB1 is acted on by [expression control] HOXA9.